Organism: Acinetobacter baumannii (strain ACICU)

Member: Elongation factor P, gene efp (ACICU_02626), UniProt B2HVL6
  Location: Cytoplasm
  Function: Involved in peptide bond synthesis. Alleviates ribosome stalling that occurs when 3 or more consecutive Pro residues or the sequence PPG is present in a protein, possibly by augmenting the peptidyl transferase activity of the ribosome. Modification of Lys-34 is required for alleviation.
  Evidence for the pathway: by sequence model

Pathway: polypeptide chain elongation (protein biosynthesis) in Acinetobacter baumannii (strain ACICU).
